acetyl-CoA:4-methylthio-2-oxobutanoate C-acetyltransferase (thioester-hydrolysing, carboxymethyl-forming)
KEGG reaction R08619

## Equation
4-Methylthio-2-oxobutanoic acid + Acetyl-CoA + H2O <=> 2-(2'-Methylthio)ethylmalic acid + CoA

## Compounds
- H2O (C00001, H2O)
- CoA (C00010, C21H36N7O16P3S)
- Acetyl-CoA (C00024, C23H38N7O17P3S)
- 4-Methylthio-2-oxobutanoic acid (C01180, C5H8O3S)
- 2-(2'-Methylthio)ethylmalic acid (C17210, C7H12O5S)

## Substrate-product pairs
- CoA / Acetyl-CoA (RC00004)
- 4-Methylthio-2-oxobutanoic acid / 2-(2'-Methylthio)ethylmalic acid (RC00067)

## Pathways
- Glucosinolate biosynthesis (map00966)
- Biosynthesis of secondary metabolites (map01110)
- 2-Oxocarboxylic acid metabolism (map01210)

## Enzymes
- methylthioalkylmalate synthase (EC 2.3.3.17)

## Orthologs
- methylthioalkylmalate synthase 1 (MAM1, IMS3, K15741): Arabidopsis MAM1
- methylthioalkylmalate synthase 3 (MAM3, IMS2, K15742): Arabidopsis IMS2

## Cross-references
- RHEA: 25604
